Target family: CDK10 subfamily
Class: enzyme

Members:
1. cyclin dependent kinase 10: CDK10 (cyclin dependent kinase 10)